Gene–gene interaction network analysis
Transcriptome-Wide Analysis of CXCR5 Deficient Retinal Pigment Epithelial (RPE) Cells Reveals Molecular Signatures of RPE Homeostasis. Madhu Sudhana Saddala, et al. Biomedicines. 2020 Jun;8(6):147. PMC7345337, F5

Gene–gene interaction network analysis. (A) PI3K-Akt signaling pathway genes network, (B) mTOR signaling pathway genes network, (C) TNF-alpha NF-κB Signaling Pathway genes network, and (D) FoxO signaling pathway genes network.

Automatic matches of the figure's words to Homo sapiens gene names (unchecked): INSR, NRAS, MOS, TSC2, GRB10, HRAS, SGK1, USP7, RASAL2, CREBBP, MDM2, ATG12, BRAF, TNIP1, PIK3R3, MAPK9, USP11, IGF1, MARK2
